A new pathway of translational regulation mediated by eukaryotic initiation factor 3
A new pathway of translational regulation mediated by eukaryotic initiation factor 3. Jinjiao Guo, et al. EMBO J. 2000 Dec 15;19(24):6891-6899. PMC305884

Fig. 7. Regulation of cellular protein synthesis by P56. Transcription of 561 mRNA is induced by IFN or virus/dsRNA using two different signaling pathways. P56, produced upon translation of 561 mRNA, binds to the P48 subunit of eIF-3 and blocks its function in peptide chain initiation. As a result, synthesis of cellular proteins, including that of P56 itself, is inhibited.

Candidate Homo sapiens genes, from OCR of the figure and alias matching: SLTM, ST13, IFNA1, ELF3
